Slc25a13: innate immunity interactions
Curated in InnateDB. Organism: Mus musculus.

- Eed physically associates with Slc25a13 (physical association). coimmunoprecipitation, stem cell, embryo, PMID 24457600